palmidrol
Sparus aurata, Comparative Toxicogenomics Database, MeSH C005958

Effects on cell and tissue processes:
- [bisphenol A affects endocannabinoid signaling pathway] which results in decreased abundance of palmidrol, in Testis (PMID 31658598)
- [bisphenol A affects fatty acid derivative metabolic process] which results in decreased abundance of palmidrol, in Brain (PMID 29933238)
- [bisphenol A affects fatty acid derivative metabolic process] which results in decreased abundance of palmidrol, in Liver (PMID 29933238)
- [diisononyl phthalate affects fatty acid derivative metabolic process] which results in decreased abundance of palmidrol, in Brain (PMID 29933238)
- [diisononyl phthalate affects fatty acid derivative metabolic process] which results in decreased abundance of palmidrol, in Liver (PMID 29933238)
